IFT122
Organism: Homo sapiens

Complexes listed under this subunit:
1. WDR19, IFT140, IFT122 [PDB; PDB:8bbf]